Organism: Mus musculus
EC: 2.4.1.41
Specific function: Catalyzes the initial reaction in O-linked oligosaccharide biosynthesis, the transfer of an N-acetyl-D-galactosamine residue to a serine or threonine residue on the protein receptor. May participate in synthesis of oncofetal fibronectin. Has activity toward Muc1a, Muc2, EA2 and fibronectin peptides (By similarity).
Domains: Glycos_transf_2 (PF00535), Ricin_B_lectin (PF00652)

Reactions:
UDP-N-acetyl-alpha-D-galactosamine + polypeptide = Uridine 5'-diphosphate + N-acetyl-alpha-D-galactosaminyl-polypeptide (experimental data)
UDP-N-acetyl-D-galactosamine + Protein serine = UDP+Tn antigen (experimental data; R05907)

Pathways:
Mucin type O-glycan biosynthesis (map00512); Other types of O-glycan biosynthesis (map00514); protein glycosylation

Gene Ontology:
Biological process: protein glycosylation
Cellular component: integral to membrane; perinuclear region of cytoplasm; Golgi apparatus; Golgi membrane
Molecular function: carbohydrate binding; polypeptide N-acetylgalactosaminyltransferase activity; metal ion binding

References:
PMID 15489334, PMID 10464263, PMID 16141072

Protein: Polypeptide N-acetylgalactosaminyltransferase 6 (gene GALNT6, UniProt Q8C7U7, HMDBP13963); also called Polypeptide GalNAc transferase 6, Protein-UDP acetylgalactosaminyltransferase 6, UDP-GalNAc:polypeptide N-acetylgalactosaminyltransferase 6, GalNAc-T6, pp-GaNTase 6